Automatic matches of the figure's words to Homo sapiens gene names (unchecked): IGF1, GNMT, ATF4

Caption: (a) Reduction in AAs (EAAs, BCAAs, and Met) induces uncharged tRNA and activates GCN2, eIF2α and ATF4/5, resulting in increased FGF21 production. FGF21 production is also increased due to the reduced levels of NEAAs via NUPR1. FGF21 improves glucose metabolism through UCP-1-dependent increases in energy expenditure or the UCP-1-independent pathway. GCN2 also suppresses mTORC1 activation. (b) LPD, LPHC or MetR-induced reduction in GH/IGF-1 signalling suppresses mTORC1 activation and FOXO activation via the suppression of Akt. FOXO activation leads to anti-ageing effects, such as anti-oxidation. FGF21 inhibits GH/IGF-1 signalling, and the reduction in GH/IGF-1 is related to the restoration of Gnmt activation.
Paper: The impact of dietary protein intake on longevity and metabolic health. Munehiro Kitada, et al. EBioMedicine. 2019 May;43:632-640. PMC6562018, F2
Pathway figure: Reduction in AAs (EAAs, BCAAs, and Met) induces uncharged tRNA and activates GCN2, eIF2A and ATF4/5, resulting in increased FGF21 production
